Pathway figure: Intracellular mechanisms of M1 macrophage metabolic reprogramming during metabolic syndrome
Paper: Obesity, Hypertension, and Cardiac Dysfunction: Novel Roles of Immunometabolism in Macrophage Activation and Inflammation. Alan J. Mouton, et al. Circ Res. ;126(6):789-806. PMC7255054, F4

Caption: During obesity-HTN, macrophages sense increases in extracellular glucose, pro-inflammatory fatty acids, hypoxia, and neurohormonal factors, leading to activation of pro-inflammatory NF-κB and HIF-1α pathways, which promote glycolytic and pro-inflammatory gene expression, leading to an M1 phenotype. Glycolysis supports activation of the pentose phosphate pathway (PPP), which generates NADPH to support pro-inflammatory prostaglandin/leukotriene synthesis. Pyruvate entry into the mitochondria is also reduced, leading to a truncated tricarboxylic acid cycle that leads to accumulation of succinate, which supports HIF-1α activation of pro-inflammatory/glycolytic gene expression. Conversely, the anti-inflammatory PPARγ-PGC1β axis, which promotes OXPHOS, is decreased during obesity due to decreases in anti-inflammatory fatty acids such as unsaturated/omega-3 fatty acids. Blue arrows indicate activation, orange arrows indicate inhibition. ACh—acetylcholine, Ang II—angiotensin II, ETC—electron transport chain, FAO—fatty acid oxidation, FAS—fatty acid synthesis, GLUT1—glucose transporter 1, HIF-1α—hypoxia inducible factor-1 alpha, LTNs—leukotrienes, NADPH—nicotinamide adenine dinucleotide phosphate, NE—norepinephrine, NF-κB—nuclear factor kappa-light-chain-enhancer of activated B cells, PGs—prostaglandins, PDH—pyruvate dehydrogenase, PDK1—pyruvate dehydrogenase kinase 1, PGC1β—PPAR gamma coactivator 1 beta, PPARγ—peroxisome proliferator activated receptor gamma, PPP—pentose phosphate pathway, ROS—reactive oxygen species, TCA—tricarboxylic acid cycle.
